Ortholog: Na+:H+ antiporter
KEGG ortholog K03316
Symbol: nhaP, nhaS1, nhaS2

## Functional classification
  KEGG Orthology (KO) > Brite Hierarchies > Protein families: signaling and cellular processes > Transporters
  Transporters > Other transporters > Electrochemical potential-driven transporters

## Genes in model organisms
  Pseudomonas aeruginosa PAO1: nhaP
  Synechocystis sp. PCC 6803: sll0273, slr1727

## Cross-references
  COG: COG0025
  GO: 0005451
  TC: 2.A.36.6 2.A.36.7

## References
  Utsugi J et al. Cloning and sequencing of a novel Na+/H+ antiporter gene from Pseudomonas aeruginosa. Biochim Biophys Acta 1398:330-4 (1998) PMID:9655928
  Inaba M et al. Functional expression in Escherichia coli of low-affinity and high-affinity Na(+)(Li(+))/H(+) antiporters of Synechocystis. J Bacteriol 183:1376-84 (2001) PMID:11157951
  Waditee R et al. Halotolerant cyanobacterium Aphanothece halophytica contains an Na(+)/H(+) antiporter, homologous to eukaryotic ones, with novel ion specificity affected by  C-terminal tail. J Biol Chem 276:36931-8 (2001) doi:10.1074/jbc.M103650200
